Pathway: L-threonine degradation via oxydo-reductase pathway
Organism: Serratia proteamaculans (strain 568)

Class: Amino-acid degradation

Sub-pathway: glycine from L-threonine
Step 1 of 2: L-threonine 3-dehydrogenase, gene tdh (Spro_4823), UniProt A8GLC6, EC 1.1.1.103
  L-threonine + NAD(+) = (2S)-2-amino-3-oxobutanoate + NADH + H(+) [RHEA:13161]
  Cofactors: Zn(2+)
  Location: Cytoplasm
  Evidence for the pathway: by sequence model
